Atenolol
Oryctolagus cuniculus, Comparative Toxicogenomics Database, MeSH D001262

Atenolol binds to protein:
- ADRB1, ADRB2 (PMID 2462161)

Interactions in context:
- Atenolol inhibits the reaction [Dihydroalprenolol binds to ADRB1 protein] (PMID 2462161)
- Atenolol inhibits the reaction [CGP 12177 binds to ADRB2 protein] (PMID 2462161)
- Atenolol inhibits the reaction [Dihydroalprenolol binds to ADRB2 protein] (PMID 2462161)
